Organism: Homo sapiens

Regulation collected from pathway and interaction resources:
ESR2 (Estrogen receptor beta) induces transcription of [this gene product] [HTRI, HTRIdb, DoRothEA confidence D; PMID 20034404]

Intercellular roles and location: intracellular

Target: P3H4
Identifier: Q92791
Protein name: Endoplasmic reticulum protein SC65